Organism: Bordetella pertussis (strain Tohama I / ATCC BAA-589 / NCTC 13251)

Sub-pathway: (R)-pantoate from 3-methyl-2-oxobutanoate
Step 1 of 2: 3-methyl-2-oxobutanoate hydroxymethyltransferase, gene panB (BP2850), UniProt Q7VV53, EC 2.1.2.11
  (6R)-5,10-methylene-5,6,7,8-tetrahydrofolate + 3-methyl-2-oxobutanoate + H2O = 2-dehydropantoate + (6S)-5,6,7,8-tetrahydrofolate [RHEA:11824]
  Cofactors: Mg(2+)
  Location: Cytoplasm
  Function: Catalyzes the reversible reaction in which hydroxymethyl group from 5,10-methylenetetrahydrofolate is transferred onto alpha-ketoisovalerate to form ketopantoate.
  Evidence for the pathway: by sequence model

Sub-pathway: beta-alanine from L-aspartate
Step 1 of 1: Aspartate 1-decarboxylase, gene panD (BP1816), UniProt Q7VXF8, EC 4.1.1.11
  L-aspartate + H(+) = beta-alanine + CO2 [RHEA:19497]
  Cofactors: pyruvate
  Location: Cytoplasm
  Function: Catalyzes the pyruvoyl-dependent decarboxylation of aspartate to produce beta-alanine.
  Evidence for the pathway: by sequence model

Sub-pathway: (R)-pantothenate from (R)-pantoate and beta-alanine
Step 1 of 1: Pantothenate synthetase, gene panC (BP3821), UniProt Q7VSV1, EC 6.3.2.1
  (R)-pantoate + beta-alanine + ATP = (R)-pantothenate + AMP + diphosphate + H(+) [RHEA:10912]
  Location: Cytoplasm
  Function: Catalyzes the condensation of pantoate with beta-alanine in an ATP-dependent reaction via a pantoyl-adenylate intermediate.
  Evidence for the pathway: by sequence model

Pathway: (R)-pantothenate biosynthesis (cofactor biosynthesis) in Bordetella pertussis (strain Tohama I / ATCC BAA-589 / NCTC 13251).
